Pathway figure: Interaction between IL-18, IL-18R and IL-18BP
Paper: A Narrative Review of the IL-18 and IL-37 Implications in the Pathogenesis of Atopic Dermatitis and Psoriasis: Prospective Treatment Targets. Lluís Rusiñol, et al. Int J Mol Sci. 2024 Aug;25(15). PMC11312859, F1
Automatic matches of the figure's words to Homo sapiens gene names (unchecked): RPL18, IGKV1D-13, IGKV1-13, IL18R1, IL18RAP, IL18, MYD88

Caption: The interaction between IL-18, IL-18R and IL-18BP. Top: IL-18 initially binds to IL-18Rα, forming an inactive IL-18/IL-18Rα complex, which subsequently recruits the IL-18Rβ chain to establish a high-affinity complex that initiates the IL-18-dependent signaling pathway. Bottom: IL-18 binding protein (IL-18BP) binds to IL-18 and subsequently forms an inhibitory complex with IL-18Rα, thereby preventing IL-18Rβ from activating cells. Created with biorender.com. Abbreviations: IL-18, interleukin-18; IL-18BP, Interleukin-18 binding protein; IL-18Rα, Interleukin-18 receptor alpha; IL-18Rβ; interleukin-18 receptor beta
